MNXR143378: Sink pchol hs 18 1 18 2(c)

Reaction: Phosphatidylcholine (homo sapiens, C18:1, C18:2) (MNXM147269) [side 1] = Phosphatidylcholine (homo sapiens, C18:1, C18:2) (MNXM147269) [side 2]
Mass and charge balanced. Transport between compartments.

The same reaction in each source database:
- BiGG SK_pchol_hs_18_1_18_2_c (Sink pchol hs 18 1 18 2(c)): Phosphatidylcholine (homo sapiens, C18:1, C18:2) [model boundary] = Phosphatidylcholine (homo sapiens, C18:1, C18:2) [cytosol]
